Glutaminase liver isoform, mitochondrial (GLS2, UniProt Q9UI32)

Organism: Homo sapiens
EC: 3.5.1.2

Function
Plays an important role in the regulation of glutamine catabolism. Promotes mitochondrial respiration and increases ATP generation in cells by catalyzing the synthesis of glutamate and alpha-ketoglutarate. Increases cellular anti-oxidant function via NADH and glutathione production. May play a role in preventing tumor proliferation.

Reactions catalysed
L-Glutamine + Water => L-Glutamic acid + Ammonia
L-Glutamine => L-Glutamic acid + Ammonia